Slc25a18 (MGI:MGI:1919053)
Organism: Mus musculus
Type: Gene Ontology causal activity model

Other statements:
- Slc25a18 (located in mitochondrial inner membrane) [PMID 12865426]